Heme O biosynthesis in Halobacterium salinarum (strain ATCC 700922 / JCM 11081 / NRC-1) (Halobacterium halobium)

Class: Porphyrin-containing compound metabolism

Sub-pathway: heme O from protoheme
Step 1 of 1: Protoheme IX farnesyltransferase, gene ctaB (VNG_0666G), UniProt Q9HRJ8, EC 2.5.1.141
  heme b + (2E,6E)-farnesyl diphosphate + H2O = Fe(II)-heme o + diphosphate [RHEA:28070]
  Location: Cell membrane; Multi-pass membrane protein
  Function: Converts heme B (protoheme IX) to heme O by substitution of the vinyl group on carbon 2 of heme B porphyrin ring with a hydroxyethyl farnesyl side group.
